MNXR185174: reaction in the MetaNetX namespace

Reaction: (6aS,9S,10R,10aS)-9-ethenyl-10-isocyano-6,6,9-trimethyl-5,6,6a,7,8,9,10,10a-octahydroindeno[2,1-b]indole + 2-oxoglutarate + H(+) + O2 + chloride = (6aR,8R,9S,10R,10aS)-8-chloro-9-ethenyl-10-isocyano-6,6,9-trimethyl-5,6,6a,7,8,9,10,10a-octahydroindeno[2,1-b]indole + CO2 + succinate + H2O
Mass and charge balanced.
Compounds:
- (6aS,9S,10R,10aS)-9-ethenyl-10-isocyano-6,6,9-trimethyl-5,6,6a,7,8,9,10,10a-octahydroindeno[2,1-b]indole (MNXM1100789; seedM:cpd34661), C21H25N2, charge 1, SMILES C#[N+][C@@H]1[C@@H]2C3=C(NC4=CC=CC=C43)C(C)(C)[C@H]2CC[C@@]1(C)C=C
- 2-oxoglutarate (MNXM1368744; chebi:16810), C5H4O5, charge -2, SMILES O=C([O-])CCC(=O)C(=O)[O-]
- H(+) (MNXM1; mnx:PROTON), H, charge 1, SMILES [H+]
- O2 (MNXM735438; chebi:15379), O2, charge 0, SMILES O=O
- chloride (MNXM735978; chebi:17996), Cl, charge -1, SMILES [Cl-]
- (6aR,8R,9S,10R,10aS)-8-chloro-9-ethenyl-10-isocyano-6,6,9-trimethyl-5,6,6a,7,8,9,10,10a-octahydroindeno[2,1-b]indole (MNXM1100902; seedM:cpd35591), C21H24ClN2, charge 1, SMILES C#[N+][C@@H]1[C@@H]2C3=C(NC4=CC=CC=C43)C(C)(C)[C@H]2C[C@@H](Cl)[C@@]1(C)C=C
- CO2 (MNXM13; chebi:16526), CO2, charge 0, SMILES O=C=O
- succinate (MNXM25; chebi:30031), C4H4O4, charge -2, SMILES O=C([O-])CCC(=O)[O-]
- H2O (WATER; mnx:WATER), H2O, charge 0, SMILES [H]O[H]

The same reaction in each source database:
- ModelSEED rxn43472: O2 + 2-Oxoglutarate + H+ + Cl- + (6aS,9S,10R,10aS)-9-ethenyl-10-isocyano-6,6,9-trimethyl-5,6,6a,7,8,9,10,10a-octahydroindeno[2,1-b]indole = H2O + CO2 + Succinate + (6aR,8R,9S,10R,10aS)-8-chloro-9-ethenyl-10-isocyano-6,6,9-trimethyl-5,6,6a,7,8,9,10,10a-octahydroindeno[2,1-b]indole
